TMEM167A (Homo sapiens): relations recorded in Comparative Toxicogenomics Database

TMEM167A is affected by (-)-epigallocatechin 3-gallate [PMID 22079256]; 2,3,7,8-tetrachlorodibenzodioxine [PMID 17101203]; Copper [PMID 20971185, 24690739]; Resveratrol [PMID 23557933]; T-2 toxin [PMID 31863870]; acrolein [PMID 32699268]; aflatoxin B1 [PMID 27153756]; aflatoxin M1 [PMID 30928695]; all-trans-retinoic acid [PMID 21934132]; alpha-pinene [PMID 32699268]; benzo[a]pyrene [PMID 30453624]; copper(II) sulfate [PMID 19549813]; cyclosporin A [PMID 20106945, 25562108]; deguelin [PMID 33512557]; dicrotophos [PMID 28302478]; disulfiram [PMID 24690739]; doxorubicin [PMID 29803840]; hydrogen peroxide [PMID 21179406]; ivermectin [PMID 32959892]; methylmercury chloride [PMID 28001369]; ozone [PMID 32699268]; potassium chromate [PMID 22079256]; temozolomide [PMID 31758290]; volatile organic compound [PMID 32699268].